A compound

[Properties]
- Formula: C30H48O3
- Exact mass: 456.3603
- Mol weight: 456.70

[Reactions]
- this compound + NAD+ <=> Avenastenone + NADH + CO2 + H+ (R12376, EC 1.1.1.418)
- 24-Ethylidenelophenol + 6 Ferrocytochrome b5 + 3 Oxygen + 6 H+ <=> this compound + 6 Ferricytochrome b5 + 4 H2O (R12379, EC 1.14.18.11)

[Pathways]
- Steroid biosynthesis (map00100)
- Metabolic pathways (map01100)
- Biosynthesis of secondary metabolites (map01110)

[Modules]
- Phytosterol biosynthesis, squalene 2,3-epoxide => campesterol/sitosterol (M00917)

[Classification]
- Lipids > ST  Sterol lipids > ST01 Sterols > ST0104 Stigmasterols and C24-ethyl derivatives

The compound described above: 4alpha-Carboxy-stigmasta-7,24(24(1))-dien-3beta-ol
KEGG compound C22120

[Cross-references]
- PubChem: 405226312
- ChEBI: 182951
